methanethiosulfonate ethylammonium
Rattus norvegicus, Comparative Toxicogenomics Database, MeSH C093171

Methanethiosulfonate ethylammonium results in decreased activity of protein mutant form:
- Slc12a2 (PMID 12556450)
